Polybromo-associated SWI/SNF ATP-dependent chromatin remodeling complex, ACTL6A variant
Organism: Homo sapiens
Complex Portal accession: CPX-1199
Also called: pBAF complex; Polybromo-associated SWI/SNF ATP-dependent chromatin remodelling complex; Polybromo-associated SWI/SNF complex; Polybromo-associated SWI/SNF ATP-dependent chromatin remodeling complex; Polybromo-associated BAF ATP-dependent chromatin remodelling complex; Polybromo-associated Brahma complex; SWI/SNF-B complex; Polybromo-associated SWItch/Sucrose Non-Fermentable complex; Polybromo-associated BAF complex; Polybromo-associated BRG1-associated factors complex; Polybromo-associated BRM-associated factors complex; Polybromo-associated mSWI/SNF complex

An ATP-dependent chromatin remodeling complex which is recruited to tissue- and lineage-specific promoters and enhancers of target genes and then alters chromatin structure. The precise process is undefined but the complex appears to reduce the superhelicity of the promoter region DNA around nucleosomes and may produce short DNA loops that are detached from the the nucleosomes, enabling access to the promoter region for a range of transcription factors and the pre-initiation complex (PIC). The complex also plays a role in double-strand break and nucleotide excision repair mechanisms and in the decatenation of newly replicated sister chromatids, a requirement for proper chromosome segregation during mitosis. Also targeted to chromatin by phosphatidylinositol-4,5-bisphosphate which promotes the complex binding to actin filaments. The complex additionally interacts with a range of nuclear receptors and the vitamin D receptor (VDR, P11473) via SMARCD subunits. pBAF complexes facilitate the ligand-dependant transcriptional activation of target genes by nuclear hormone receptors and regulates cell differentiation, esp. in cardiac development. Acts as transcriptional repressor of neuronal genes in non-neuronal cells by interacting with the REST repressor complex and histone deacetylases (HDACs). The SWI/SNF complexes have been reported as consisting of 8 to 14 subunits. pBAF exists in two variants, containing either ACTL6A (CPX-1199) or ACTL6B (CPX-1196) subunit. Subunit BRD7 may be restricted to pBAF complexes in embryonic stem cells and not present in differentiated cells. The alternative ATPase, SMARCA2/BRM (P51531), does not occur in the pBAF complexes. SMARCD1 (BAF60A) and SMARCD2 (BAF60B) may not co-occur. It is not clear if BCL7A (Q4VC05), BCL7B (Q9BQE9), BCL7C (Q8WUZ0) or SMARCD3 (Q6STE5) are part of any pBAF variants. Mutations in several subunits affect tissue and developmental processes such as nervous system and cardiac development and maintenance of pluripotency resulting in tumorigenesis or the development of intellectual disorders.

Properties: MW approximately 2 MDa. May contain 2 instances of each subunit as calculated total MW for all subunits is approximately 1 MDa. While the complex is recruited to chromatin by lineage-specific transcription factors it also binds directly to the DNA via several of its subunits, such as SMARCB1 and SMARCE1. SMARCE1 also has DNA binding-bending activity.

Gene Ontology: kinetochore (GO:0000776); nuclear matrix (GO:0016363); regulation of G1/S transition of mitotic cell cycle (GO:2000045); positive regulation of double-strand break repair (GO:2000781); regulation of nucleotide-excision repair (GO:2000819); RSC-type complex (GO:0016586); chromatin remodeling (GO:0006338); double-stranded DNA binding (GO:0003690); ATPase activity (GO:0016887); chromatin (GO:0000785); regulation of mitotic metaphase/anaphase transition (GO:0030071); ATP binding (GO:0005524); DNA binding, bending (GO:0008301); phosphatidylinositol-4,5-bisphosphate binding (GO:0005546); positive regulation of cell differentiation (GO:0045597); positive regulation of T cell differentiation (GO:0045582); regulation of transcription from RNA polymerase II promoter (GO:0006357); regulation of G0 to G1 transition (GO:0070316); positive regulation of myoblast differentiation (GO:0045663); ATPase-dependent chromatin remodeler activity (GO:0140658)

Components:
- ACTL6A (Actin-like protein 6A, UniProt O96019)
- SMARCA4 (SWI/SNF-related matrix-associated actin-dependent regulator of chromatin subfamily A member 4, UniProt P51532)
- ACTB (Actin, cytoplasmic 1, UniProt P60709)
- SMARCB1 (SWI/SNF-related matrix-associated actin-dependent regulator of chromatin subfamily B member 1, UniProt Q12824)
- ARID2 (AT-rich interactive domain-containing protein 2, UniProt Q68CP9)
- PBRM1 (Protein polybromo-1, UniProt Q86U86)
- SMARCC2 (SWI/SNF complex subunit SMARCC2, UniProt Q8TAQ2)
- PHF10 (PHD finger protein 10, UniProt Q8WUB8)
- SMARCC1 (SWI/SNF complex subunit SMARCC1, UniProt Q92922)
- SMARCD2 (SWI/SNF-related matrix-associated actin-dependent regulator of chromatin subfamily D member 2, UniProt Q92925)
- SMARCE1 (SWI/SNF-related matrix-associated actin-dependent regulator of chromatin subfamily E member 1, UniProt Q969G3)
- SMARCD1 (SWI/SNF-related matrix-associated actin-dependent regulator of chromatin subfamily D member 1, UniProt Q96GM5)
- BRD7 (Bromodomain-containing protein 7, UniProt Q9NPI1)

Disease: Coffin-Siris syndrome (CSS) [MONDO:0015452]: a rare congenital multi-systemic genetic disorder characterized by aplasia or hypoplasia of the distal phalanx or nail of the fifth digit, developmental delay, intellectual disability, coarse facial features, and other variable clinical manifestations.; Intellectual disability-sparse hair-brachydactyly syndrome [MONDO:0011053]: a very rare condition of unknown etiology consisting of short stature, hypotrichosis, brachydactyly with cone-shaped epiphyses, epilepsy and severe mental delay. After the initial delineation of this syndrome by Nicolaides and Baraitser in 1993, only five more patients were published in the literature up to now.; Cancer [MONDO:0004992]: a variety of mutations in several subunits can cause a wide range of cancers. Mutations in the BGM homologue BRG1 (P51532) are particularly linked to tumorigenesis.
EC: 3.6.4
PDB structures: 5gjk
Evidence: biological system reconstruction evidence based on inference from background scientific knowledge used in manual assertion (ECO:0005547)
References: PMID 11790558, PMID 18809673, PMID 23644491, PMID 11073988, PMID 9843504, PMID 28408647, PMID 10884406, PMID 9845365, PMID 12620226